Sulfanilamides
Homo sapiens, Comparative Toxicogenomics Database, MeSH D013424

Sulfanilamides analog results in decreased activity of protein:
- CA12, CA2, CA9 (PMID 21361354)
